TPP regulon
Anoxybacillus flavithermus WK1, RegPrecise 3

Biological process: Thiamine biosynthesis
Effector: Thiamine pyrophosphate
Regulator family: RF00059
Regulog: TPP - Bacillales
Regulator type: RNA regulatory element
Size: 13 genes in 3 operons
Method: comparative genomics reconstruction; positions are relative to the first gene's start codon

Regulated operons:
- thiM-thiE. Element: CACACTACTAGGGGT... at -169 (score 81.9). Genes: thiM (Aflv_1345): Hydroxyethylthiazole kinase (EC 2.7.1.50); thiE (Aflv_1346): Thiamin-phosphate pyrophosphorylase (EC 2.5.1.3).
- tenA-ykoE-ykoD-ykoC-tenI-thiO-thiS-thiG-thiF-thiD. Element: TGTATTCCACTAGGG... at -196 (score 90.6). Genes: tenA (Aflv_2320): 4-amino-5-aminomethyl-2-methylpyrimidine hydrolase TenA; ykoE (Aflv_2319): Substrate-specific component YkoE of thiamin-regulated ECF transporter for HydroxyMethylPyrimidine; ykoD (Aflv_2318): Duplicated ATPase component YkoD of energizing module of thiamin-regulated ECF transporter for HydroxyMethylPyrimidine; ykoC (Aflv_2317): Transmembrane component YkoC of energizing module of thiamin-regulated ECF transporter for HydroxyMethylPyrimidine; tenI (Aflv_2316): Thiamin-phosphate pyrophosphorylase (EC 2.5.1.3); thiO (Aflv_2315): Glycine oxidase ThiO (EC 1.4.3.19); thiS (Aflv_2314): Sulfur carrier protein ThiS; thiG (Aflv_2313): Thiazole synthase ThiG; thiF (Aflv_2312): Sulfur carrier protein adenylyltransferase ThiF; thiD (Aflv_2311): Phosphomethylpyrimidine kinase (EC 2.7.4.7).
- thiC. Element: TCATCTACTAGGGGA... at -213 (score 82.9). Genes: thiC (Aflv_1650): Thiamin biosynthesis protein ThiC.
